Organism: Plasmodium falciparum 3D7
Source: Malaria Parasite Metabolic Pathways (MPMP)

Roles in the map and the genes that fill them:
- Hsp110: PF3D7_0708800 (PfHsp70-z)
- Hsp40: PF3D7_0113700 (heat shock protein 40, type II); PF3D7_0501100 (co-chaperone j domain protein jdp); PF3D7_1437900 (HSP40, subfamily A)
- Hsp70: PF3D7_0818900 (PfHsp70-1); PF3D7_0831700 (PfHsp70-x); PF3D7_1134000 (PfHsp70-3)
- NEF: PF3D7_1442900 (sec7 domain-containing protein arfgef, putative)

Pathway name: The HSP70 chaperone cycle

Category: Biochemistry > Post-translational - Chaperones and protein structure modifications
